Oxidative phosphorylation in Notamacropus parma (Parma wallaby) (Macropus parma)

Class: Energy metabolism

Member: Cytochrome c oxidase subunit 5A, mitochondrial, gene COX5A, UniProt B0VYY5
  Location: Mitochondrion inner membrane; Peripheral membrane protein; Matrix side
  Function: Component of the cytochrome c oxidase, the last enzyme in the mitochondrial electron transport chain which drives oxidative phosphorylation. The respiratory chain contains 3 multisubunit complexes succinate dehydrogenase (complex II, CII), ubiquinol-cytochrome c oxidoreductase (cytochrome b-c1 complex, complex III, CIII) and cytochrome c oxidase (complex IV, CIV), that cooperate to transfer electrons derived from NADH and succinate to molecular oxygen, creating an electrochemical gradient over the inner membrane that drives transmembrane transport and the ATP synthase. Cytochrome c oxidase is the component of the respiratory chain that catalyzes the reduction of oxygen to water. Electrons originating from reduced cytochrome c in the intermembrane space (IMS) are transferred via the dinuclear copper A center (CU(A)) of subunit 2 and heme A of subunit 1 to the active site in subunit 1, a binuclear center (BNC) formed by heme A3 and copper B (CU(B)). The BNC reduces molecular oxygen to 2 water molecules using 4 electrons from cytochrome c in the IMS and 4 protons from the mitochondrial matrix.
  Evidence for the pathway: by similarity
